Peptide methionine sulfoxide reductase msrB (msrB, PA2827); also called Peptide-methionine (R)-S-oxide reductase

Organism: Pseudomonas aeruginosa PAO1
General function: Involved in peptide-methionine-(S)-S-oxide reductase activity
Specific function: Peptide-L-methionine + thioredoxin disulfide + H(2)O = peptide-L-methionine (R)-S-oxide + thioredoxin

Reactions
Peptide-L-methionine + Thioredoxin disulfide + Water <=> Peptide-L-methionine (R)-S-oxide + Thioredoxin
Peptide-L-methionine + thioredoxin disulfide + Water => peptide-L-methionine (R)-S-oxide + thioredoxin
Protein-L-methionine + Water => Protein-L-methionine-R-S-oxides
Methionine sulfoxide + Reduced Thioredoxin => Water + L-Methionine + Oxidized Thioredoxin

Metabolites
L-Methionine; L-Methionine-(S)-S-oxide; Methionine sulfoxide; Water

Gene Ontology
Function: catalytic activity; oxidoreductase activity; oxidoreductase activity, acting on a sulfur group of donors; oxidoreductase activity, acting on a sulfur group of donors, disulfide as acceptor; peptide-methionine-(S)-S-oxide reductase activity
Process: metabolic process; oxidation reduction